Iyer2007_Arrhythmia_CardiacDeath (BioModels MODEL1006230030)

Publication: PMID 17234962

This a model from the article:
Mechanisms of abnormal calcium homeostasis in mutations responsible for catecholaminergic polymorphic ventricular tachycardia.
Iyer V, Hajjar RJ, Armoundas AA. Circ Res 2007 Feb 2;100(2):e22-31 17234962 ,
Abstract:
Catecholaminergic polymorphic ventricular tachycardia is a heritable arrhythmia unmasked by exertion or stress and is characterized by triggered activity and sudden cardiac death. In this study, we simulated mutations in 2 genes linked to catecholaminergic polymorphic ventricular tachycardia, the first located in calsequestrin (CSQN2) and the second in the ryanodine receptor (RyR2). The aim of the study was to investigate the mechanistic basis for spontaneous Ca2+ release events that lead to delayed afterdepolarizations in affected patients. Sarcoplasmic reticulum (SR) luminal Ca2+ sensing was incorporated into a model of the human ventricular myocyte, and CSQN2 mutations were modeled by simulating disrupted RyR2 luminal Ca2+ sensing. In voltage-clamp mode, the mutant CSQN2 model recapitulated the smaller calcium transients, smaller time to peak calcium transient, and accelerated recovery from inactivation seen in experiments. In current clamp mode, in the presence of beta stimulation, we observed delayed afterdepolarizations, suggesting that accelerated recovery of RyR2 induced by impaired luminal Ca2+ sensing underlies the triggered activity observed in mutant CSQN2-expressing myocytes. In current-clamp mode, in a model of mutant RyR2 that is characterized by reduced FKBP12.6 binding to the RyR2 on beta stimulation, the impaired coupled gating characteristic of these mutations was modeled by reducing cooperativity of RyR2 activation. In current-clamp mode, the mutant RyR2 model exhibited increased diastolic RyR2 open probability that resulted in formation of delayed afterdepolarizations. In conclusion, these minimal order models of mutant CSQN2 and RyR2 provide plausible mechanisms by which defects in RyR2 gating may lead to the cellular triggers for arrhythmia, with implications for the development of targeted therapy.
This model was taken from the CellML repository and automatically converted to SBML.
The original model was: Iyer V, Hajjar RJ, Armoundas AA. (2007) - version=1.0
The original CellML model was created by:
Penny Noble
The University of Oxford


Rules and equations
- d(Nai)/dt = (-(INa + INab + 3 * (INaCa + INaK) + IKv14_Na)) * a1_COMPUTE_CONCENTRATION_AND_VOLTAGE_DERIVATIVES
- d(Ki)/dt = (-(IKr + IKs + IK1 + ICaK + i_Stim - 2 * INaK + IKv43 + IKv14_K)) * a1_COMPUTE_CONCENTRATION_AND_VOLTAGE_DERIVATIVES
- d(Cai)/dt = beta_i * (Jxfer - Jup - Jtrpn - (ICab - 2 * INaCa + IpCa) * 0.5 * a1_COMPUTE_CONCENTRATION_AND_VOLTAGE_DERIVATIVES)
- d(CaSS)/dt = beta_SS * (Jrel * VJSR / VSS - Jxfer * Vmyo / VSS - ICa * a2_COMPUTE_CONCENTRATION_AND_VOLTAGE_DERIVATIVES)
- d(CaJSR)/dt = beta_JSR * (Jtr - Jrel)
- d(CaNSR)/dt = Jup * Vmyo / VNSR - Jtr * VJSR / VNSR
- d(V)/dt = -i_tot
- d(LTRPNCa)/dt = dLTRPNCa
- d(HTRPNCa)/dt = dHTRPNCa
- d(C1_RyR)/dt = dC1_RyR
- d(O2_RyR)/dt = dO2_RyR
- d(C2_RyR)/dt = dC2_RyR
- d(O1_RyR)/dt = dO1_RyR
- d(C0)/dt = a2_C0_COMPUTE_DERIVATIVES_OF_LTYPE_CHANNEL_STATES - a1_C0_COMPUTE_DERIVATIVES_OF_LTYPE_CHANNEL_STATES
- d(C1)/dt = a2_C1_COMPUTE_DERIVATIVES_OF_LTYPE_CHANNEL_STATES - a1_C1_COMPUTE_DERIVATIVES_OF_LTYPE_CHANNEL_STATES
- d(C2)/dt = a2_C2_COMPUTE_DERIVATIVES_OF_LTYPE_CHANNEL_STATES - a1_C2_COMPUTE_DERIVATIVES_OF_LTYPE_CHANNEL_STATES
- d(C3)/dt = a2_C3_COMPUTE_DERIVATIVES_OF_LTYPE_CHANNEL_STATES - a1_C3_COMPUTE_DERIVATIVES_OF_LTYPE_CHANNEL_STATES
- d(C4)/dt = a2_C4 - a1_C4
- d(Open)/dt = fL * C4 - gL * Open
- d(CCa0)/dt = a2_Ca0 - a1_Ca0
- d(CCa1)/dt = a2_Ca1 - a1_Ca1
- d(CCa2)/dt = a2_Ca2 - a1_Ca2
- d(CCa3)/dt = a2_Ca3 - a1_Ca3
- d(CCa4)/dt = a2_Ca4 - a1_Ca4
- d(yCa)/dt = (yCa_inf - yCa) / tau_yCa
- d(C0Kv43)/dt = a2_C043 - a1_C043
- d(C1Kv43)/dt = a2_C143 - a1_C143
- d(C2Kv43)/dt = a2_C243 - a1_C243
- d(C3Kv43)/dt = a2_C343 - a1_C343
- d(OKv43)/dt = a2_O43 - a1_O43
- d(CI0Kv43)/dt = a2_I043 - a1_I043
- d(CI1Kv43)/dt = a2_I143 - a1_I143
- d(CI2Kv43)/dt = a2_I243 - a1_I243
- d(CI3Kv43)/dt = a2_I343 - a1_I343
- d(OIKv43)/dt = a2_OI43 - a1_OI43
- d(C0Kv14)/dt = a2_C0_COMPUTE_DERIVATIVES_OF_Kv1_4_CHANNEL_STATES - a1_C0_COMPUTE_DERIVATIVES_OF_Kv1_4_CHANNEL_STATES
- d(C1Kv14)/dt = a2_C1_COMPUTE_DERIVATIVES_OF_Kv1_4_CHANNEL_STATES - a1_C1_COMPUTE_DERIVATIVES_OF_Kv1_4_CHANNEL_STATES
- d(C2Kv14)/dt = a2_C2_COMPUTE_DERIVATIVES_OF_Kv1_4_CHANNEL_STATES - a1_C2_COMPUTE_DERIVATIVES_OF_Kv1_4_CHANNEL_STATES
- d(C3Kv14)/dt = a2_C3_COMPUTE_DERIVATIVES_OF_Kv1_4_CHANNEL_STATES - a1_C3_COMPUTE_DERIVATIVES_OF_Kv1_4_CHANNEL_STATES
- d(OKv14)/dt = a2_O_COMPUTE_DERIVATIVES_OF_Kv1_4_CHANNEL_STATES - a1_O_COMPUTE_DERIVATIVES_OF_Kv1_4_CHANNEL_STATES
- d(CI0Kv14)/dt = a2_CI0 - a1_CI0
- d(CI1Kv14)/dt = a2_CI1 - a1_CI1
- d(CI2Kv14)/dt = a2_CI2 - a1_CI2
- d(CI3Kv14)/dt = a2_CI3 - a1_CI3
- d(OIKv14)/dt = a2_OI - a1_OI
- d(na1)/dt = (-(k18 + k12)) * na1 + k21 * na2 + k81 * na8
- d(na2)/dt = k12 * na1 - (k21 + k23 + k29) * na2 + k32 * na3 + k92 * na9
- d(na3)/dt = k23 * na2 - (k32 + k34 + k310) * na3 + k43 * na4 + k103 * na10
- d(na4)/dt = k34 * na3 - (k43 + k45 + k411) * na4 + k54 * na5 + k114 * na11
- d(na5)/dt = k45 * na4 - (k54 + k56 + k57 + k512) * na5 + k65 * na6 + k75 * na7 + k125 * na12
- d(na6)/dt = k56 * na5 - (k65 + k67 + k613) * na6 + k76 * na7 + k136 * na13
- d(na7)/dt = k57 * na5 + k67 * na6 - (k75 + k76) * na7
- d(na8)/dt = k18 * na1 - (k81 + k89) * na8 + k98 * na9
- d(na9)/dt = k29 * na2 + k89 * na8 - (k98 + k92 + k910) * na9 + k109 * na10
- d(na10)/dt = k310 * na3 + k910 * na9 - (k1011 + k103 + k109) * na10 + k1110 * na11
- d(na11)/dt = k411 * na4 + k1011 * na10 - (k1110 + k114 + k1112) * na11 + k1211 * na12
- d(na12)/dt = k512 * na5 + k1112 * na11 - (k1211 + k125 + k1213) * na12 + k1312 * na13
- d(na13)/dt = k613 * na6 + k1213 * na12 - (k1312 + k136) * na13
- d(C1Herg)/dt = C2H_to_C1H * C2Herg - C1H_to_C2H * C1Herg
- d(C2Herg)/dt = a1_C2_IKr - a2_C2_IKr
- d(C3Herg)/dt = a1_C3_IKr - a2_C3_IKr
- d(OHerg)/dt = a1_O_IKr - a2_O_IKr
- d(IHerg)/dt = a1_I - a2_I
- d(C0ks)/dt = (-C0ks_C1ks) * C0ks + C1ks_C0ks * C1ks
- d(C1ks)/dt = C0ks_C1ks * C0ks - (C1ks_C0ks + C1ks_O1ks) * C1ks + O1ks_C1ks * O1ks
- d(O1ks)/dt = C1ks_O1ks * C1ks - (O1ks_C1ks + O1ks_O2ks) * O1ks + O2ks_O1ks * O2ks
- d(O2ks)/dt = O1ks_O2ks * O1ks - O2ks_O1ks * O2ks
- RT_over_F = Rgas * Temp / Faraday
- C = Acap * 1
- a1_COMPUTE_CONCENTRATION_AND_VOLTAGE_DERIVATIVES = C / (Vmyo * Faraday)
- a2_COMPUTE_CONCENTRATION_AND_VOLTAGE_DERIVATIVES = C / (2 * VSS * Faraday)
- past = floor(time / stim_period) * stim_period
- i_Stim = {stim_amplitude if time - past >= stim_offset and time - past <= stim_offset + stim_duration; otherwise 0}
- fb = (Cai / Kfb)^Nfb
- rb = (CaNSR / Krb)^Nrb
- Jup = {KSR * (vmaxf * fb - vmaxr * rb) / (1 + fb + rb) if iso = 0; otherwise 1.5 * KSR * (vmaxf * fb - vmaxr * rb) / (1 + fb + rb)}
- Jrel = v1 * (O1_RyR + O2_RyR) * (CaJSR - CaSS)
- Jtr = (CaNSR - CaJSR) / tautr
- Jxfer = (CaSS - Cai) / tauxfer
- CSQNtot = {15 if RyR2 = 1; otherwise 0.5 * 15}
- dLTRPNCa = kltrpn_plus * Cai * (1 - LTRPNCa) - kltrpn_minus * LTRPNCa
- dHTRPNCa = khtrpn_plus * Cai * (1 - HTRPNCa) - khtrpn_minus * HTRPNCa
- Jtrpn = LTRPNtot * dLTRPNCa + HTRPNtot * dHTRPNCa
- beta_SS = 1 / (1 + CMDNtot * KmCMDN / (CaSS + KmCMDN)^2 + EGTAtot * KmEGTA / (CaSS + KmEGTA)^2)
- beta_JSR = 1 / (1 + CSQNtot * KmCSQN / (CaJSR + KmCSQN)^2)
- beta_i = 1 / (1 + CMDNtot * KmCMDN / (Cai + KmCMDN)^2 + EGTAtot * KmEGTA / (Cai + KmEGTA)^2)
- HmaxO1C2 = {0.2 if CSQN2 = 1; otherwise 0.5}
- H50C2O1 = {0.5 if CSQN2 = 1; otherwise 1}
- klumenC1O1 = HmaxC1O1 - (HmaxC1O1 - Hmin) / (1 + (H50C1O1 / CaJSR)^HN)
- klumenO1C2 = HmaxO1C2 - (HmaxO1C2 - Hmin) / (1 + (H50O1C2 / CaJSR)^HN)
- klumenC2O1 = HmaxC2O1 - (HmaxC2O1 - Hmin) / (1 + (H50C2O1 / CaJSR)^HN)
- dC1_RyR = (-kaplus) * klumenC1O1 * (CaSS * 1000)^(ncoop * kryr) * C1_RyR + kaminus * O1_RyR
- dO2_RyR = kbplus * (CaSS * 1000)^(mcoop * kryr) * O1_RyR - kbminus * O2_RyR
- dC2_RyR = kcplus / klumenO1C2 * O1_RyR - kcminus * klumenC2O1 * C2_RyR
- dO1_RyR = -(dC1_RyR + dO2_RyR + dC2_RyR)
- alpha = 4 * 1.2 * 0.416 * exp(0.012 * (V - 35))
- beta = 4 * 0.45 * 0.049 * exp((-0.065) * (V - 22))
- alpha_prime = aL * alpha
- beta_prime = beta / bL
- gamma = 0.6 * 0.09233 * CaSS
- omega = 0.25 * 0.01
- C0_to_C1 = 4 * alpha
- C1_to_C2 = 3 * alpha
- C2_to_C3 = 2 * alpha
- C3_to_C4 = alpha
- CCa0_to_CCa1 = 4 * alpha_prime
- CCa1_to_CCa2 = 3 * alpha_prime
- CCa2_to_CCa3 = 2 * alpha_prime
- CCa3_to_CCa4 = alpha_prime
- C1_to_C0 = beta
- C2_to_C1 = 2 * beta
- C3_to_C2 = 3 * beta
- C4_to_C3 = 4 * beta
- CCa1_to_CCa0 = beta_prime
- CCa2_to_CCa1 = 2 * beta_prime
- CCa3_to_CCa2 = 3 * beta_prime
- CCa4_to_CCa3 = 4 * beta_prime
- C0_to_CCa0 = gamma
- C1_to_CCa1 = aL * C0_to_CCa0
- C2_to_CCa2 = aL * C1_to_CCa1
- C3_to_CCa3 = aL * C2_to_CCa2
- C4_to_CCa4 = aL * C3_to_CCa3
- CCa0_to_C0 = omega
- CCa1_to_C1 = CCa0_to_C0 / bL
- CCa2_to_C2 = CCa1_to_C1 / bL
- CCa3_to_C3 = CCa2_to_C2 / bL
- CCa4_to_C4 = CCa3_to_C3 / bL
- a1_C0_COMPUTE_DERIVATIVES_OF_LTYPE_CHANNEL_STATES = (C0_to_C1 + C0_to_CCa0) * C0
- a2_C0_COMPUTE_DERIVATIVES_OF_LTYPE_CHANNEL_STATES = C1_to_C0 * C1 + CCa0_to_C0 * CCa0
- a1_C1_COMPUTE_DERIVATIVES_OF_LTYPE_CHANNEL_STATES = (C1_to_C0 + C1_to_C2 + C1_to_CCa1) * C1
- a2_C1_COMPUTE_DERIVATIVES_OF_LTYPE_CHANNEL_STATES = C0_to_C1 * C0 + C2_to_C1 * C2 + CCa1_to_C1 * CCa1
- a1_C2_COMPUTE_DERIVATIVES_OF_LTYPE_CHANNEL_STATES = (C2_to_C1 + C2_to_C3 + C2_to_CCa2) * C2
- a2_C2_COMPUTE_DERIVATIVES_OF_LTYPE_CHANNEL_STATES = C1_to_C2 * C1 + C3_to_C2 * C3 + CCa2_to_C2 * CCa2
- a1_C3_COMPUTE_DERIVATIVES_OF_LTYPE_CHANNEL_STATES = (C3_to_C2 + C3_to_C4 + C3_to_CCa3) * C3
- a2_C3_COMPUTE_DERIVATIVES_OF_LTYPE_CHANNEL_STATES = C2_to_C3 * C2 + C4_to_C3 * C4 + CCa3_to_C3 * CCa3
- a1_C4 = (C4_to_C3 + fL + C4_to_CCa4) * C4
- a2_C4 = C3_to_C4 * C3 + gL * Open + CCa4_to_C4 * CCa4
- a1_Ca0 = (CCa0_to_CCa1 + CCa0_to_C0) * CCa0
- a2_Ca0 = CCa1_to_CCa0 * CCa1 + C0_to_CCa0 * C0
- a1_Ca1 = (CCa1_to_CCa0 + CCa1_to_CCa2 + CCa1_to_C1) * CCa1
- a2_Ca1 = CCa0_to_CCa1 * CCa0 + CCa2_to_CCa1 * CCa2 + C1_to_CCa1 * C1
- a1_Ca2 = (CCa2_to_CCa1 + CCa2_to_CCa3 + CCa2_to_C2) * CCa2
- a2_Ca2 = CCa1_to_CCa2 * CCa1 + CCa3_to_CCa2 * CCa3 + C2_to_CCa2 * C2
- a1_Ca3 = (CCa3_to_CCa2 + CCa3_to_CCa4 + CCa3_to_C3) * CCa3
- a2_Ca3 = CCa2_to_CCa3 * CCa2 + CCa4_to_CCa3 * CCa4 + C3_to_CCa3 * C3
- a1_Ca4 = (CCa4_to_CCa3 + CCa4_to_C4) * CCa4
- a2_Ca4 = CCa3_to_CCa4 * CCa3 + C4_to_CCa4 * C4
- a1_Cainf = 0.82
- yCa_inf = a1_Cainf / (1 + exp((V + 28.5) / 7.8)) + 1 - a1_Cainf
- tau_yCa = 1 / (0.00336336 / (0.5 + exp(V / (-5.539))) + 0.00779047 * exp(V / (-49.5104)))
- alpha_act43 = alphaa0Kv43 * exp(aaKv43 * V)
- beta_act43 = betaa0Kv43 * exp((-baKv43) * V)
- alpha_inact43 = alphai0Kv43 * exp((-aiKv43) * V)
- beta_inact43 = betai0Kv43 * exp(biKv43 * V)
- C0Kv43_to_C1Kv43 = 4 * alpha_act43
- C1Kv43_to_C2Kv43 = 3 * alpha_act43
- C2Kv43_to_C3Kv43 = 2 * alpha_act43
- C3Kv43_to_OKv43 = alpha_act43
- CI0Kv43_to_CI1Kv43 = 4 * b1Kv43 * alpha_act43
- CI1Kv43_to_CI2Kv43 = 3 * b2Kv43 * alpha_act43 / b1Kv43
- CI2Kv43_to_CI3Kv43 = 2 * b3Kv43 * alpha_act43 / b2Kv43
- CI3Kv43_to_OIKv43 = b4Kv43 * alpha_act43 / b3Kv43
- C1Kv43_to_C0Kv43 = beta_act43
- C2Kv43_to_C1Kv43 = 2 * beta_act43
- C3Kv43_to_C2Kv43 = 3 * beta_act43
- OKv43_to_C3Kv43 = 4 * beta_act43
- CI1Kv43_to_CI0Kv43 = beta_act43 / f1Kv43
- CI2Kv43_to_CI1Kv43 = 2 * f1Kv43 * beta_act43 / f2Kv43
- CI3Kv43_to_CI2Kv43 = 3 * f2Kv43 * beta_act43 / f3Kv43
- OIKv43_to_CI3Kv43 = 4 * f3Kv43 * beta_act43 / f4Kv43
- C0Kv43_to_CI0Kv43 = beta_inact43
- C1Kv43_to_CI1Kv43 = f1Kv43 * beta_inact43
- C2Kv43_to_CI2Kv43 = f2Kv43 * beta_inact43
- C3Kv43_to_CI3Kv43 = f3Kv43 * beta_inact43
- OKv43_to_OIKv43 = f4Kv43 * beta_inact43
- CI0Kv43_to_C0Kv43 = alpha_inact43
- CI1Kv43_to_C1Kv43 = alpha_inact43 / b1Kv43
- CI2Kv43_to_C2Kv43 = alpha_inact43 / b2Kv43
- CI3Kv43_to_C3Kv43 = alpha_inact43 / b3Kv43
- OIKv43_to_OKv43 = alpha_inact43 / b4Kv43
- a1_C043 = (C0Kv43_to_C1Kv43 + C0Kv43_to_CI0Kv43) * C0Kv43
- a2_C043 = C1Kv43_to_C0Kv43 * C1Kv43 + CI0Kv43_to_C0Kv43 * CI0Kv43
- a1_C143 = (C1Kv43_to_C2Kv43 + C1Kv43_to_C0Kv43 + C1Kv43_to_CI1Kv43) * C1Kv43
- a2_C143 = C2Kv43_to_C1Kv43 * C2Kv43 + CI1Kv43_to_C1Kv43 * CI1Kv43 + C0Kv43_to_C1Kv43 * C0Kv43
- a1_C243 = (C2Kv43_to_C3Kv43 + C2Kv43_to_C1Kv43 + C2Kv43_to_CI2Kv43) * C2Kv43
- a2_C243 = C3Kv43_to_C2Kv43 * C3Kv43 + CI2Kv43_to_C2Kv43 * CI2Kv43 + C1Kv43_to_C2Kv43 * C1Kv43
- a1_C343 = (C3Kv43_to_OKv43 + C3Kv43_to_C2Kv43 + C3Kv43_to_CI3Kv43) * C3Kv43
- a2_C343 = OKv43_to_C3Kv43 * OKv43 + CI3Kv43_to_C3Kv43 * CI3Kv43 + C2Kv43_to_C3Kv43 * C2Kv43
- a1_O43 = (OKv43_to_C3Kv43 + OKv43_to_OIKv43) * OKv43
- a2_O43 = C3Kv43_to_OKv43 * C3Kv43 + OIKv43_to_OKv43 * OIKv43
- a1_I043 = (CI0Kv43_to_C0Kv43 + CI0Kv43_to_CI1Kv43) * CI0Kv43
- a2_I043 = C0Kv43_to_CI0Kv43 * C0Kv43 + CI1Kv43_to_CI0Kv43 * CI1Kv43
- a1_I143 = (CI1Kv43_to_CI2Kv43 + CI1Kv43_to_C1Kv43 + CI1Kv43_to_CI0Kv43) * CI1Kv43
- a2_I143 = CI2Kv43_to_CI1Kv43 * CI2Kv43 + C1Kv43_to_CI1Kv43 * C1Kv43 + CI0Kv43_to_CI1Kv43 * CI0Kv43
- a1_I243 = (CI2Kv43_to_CI3Kv43 + CI2Kv43_to_C2Kv43 + CI2Kv43_to_CI1Kv43) * CI2Kv43
- a2_I243 = CI3Kv43_to_CI2Kv43 * CI3Kv43 + C2Kv43_to_CI2Kv43 * C2Kv43 + CI1Kv43_to_CI2Kv43 * CI1Kv43
- a1_I343 = (CI3Kv43_to_OIKv43 + CI3Kv43_to_C3Kv43 + CI3Kv43_to_CI2Kv43) * CI3Kv43
- a2_I343 = OIKv43_to_CI3Kv43 * OIKv43 + C3Kv43_to_CI3Kv43 * C3Kv43 + CI2Kv43_to_CI3Kv43 * CI2Kv43
- a1_OI43 = (OIKv43_to_OKv43 + OIKv43_to_CI3Kv43) * OIKv43
- a2_OI43 = OKv43_to_OIKv43 * OKv43 + CI3Kv43_to_OIKv43 * CI3Kv43
- alpha_act14 = alphaa0Kv14 * exp(aaKv14 * V)
- beta_act14 = betaa0Kv14 * exp((-baKv14) * V)
- alpha_inact14 = alphai0Kv14
- beta_inact14 = betai0Kv14
- C0Kv14_to_C1Kv14 = 4 * alpha_act14
- C1Kv14_to_C2Kv14 = 3 * alpha_act14
- C2Kv14_to_C3Kv14 = 2 * alpha_act14
- C3Kv14_to_OKv14 = alpha_act14
- CI0Kv14_to_CI1Kv14 = 4 * b1Kv14 * alpha_act14
- CI1Kv14_to_CI2Kv14 = 3 * b2Kv14 * alpha_act14 / b1Kv14
- CI2Kv14_to_CI3Kv14 = 2 * b3Kv14 * alpha_act14 / b2Kv14
- CI3Kv14_to_OIKv14 = b4Kv14 * alpha_act14 / b3Kv14
- C1Kv14_to_C0Kv14 = beta_act14
- C2Kv14_to_C1Kv14 = 2 * beta_act14
- C3Kv14_to_C2Kv14 = 3 * beta_act14
- OKv14_to_C3Kv14 = 4 * beta_act14
- CI1Kv14_to_CI0Kv14 = beta_act14 / f1Kv14
- CI2Kv14_to_CI1Kv14 = 2 * f1Kv14 * beta_act14 / f2Kv14
- CI3Kv14_to_CI2Kv14 = 3 * f2Kv14 * beta_act14 / f3Kv14
- OIKv14_to_CI3Kv14 = 4 * f3Kv14 * beta_act14 / f4Kv14
- C0Kv14_to_CI0Kv14 = beta_inact14
- C1Kv14_to_CI1Kv14 = f1Kv14 * beta_inact14
- C2Kv14_to_CI2Kv14 = f2Kv14 * beta_inact14
- C3Kv14_to_CI3Kv14 = f3Kv14 * beta_inact14
- OKv14_to_OIKv14 = f4Kv14 * beta_inact14
- CI0Kv14_to_C0Kv14 = alpha_inact14
- CI1Kv14_to_C1Kv14 = alpha_inact14 / b1Kv14
- CI2Kv14_to_C2Kv14 = alpha_inact14 / b2Kv14
- CI3Kv14_to_C3Kv14 = alpha_inact14 / b3Kv14
- OIKv14_to_OKv14 = alpha_inact14 / b4Kv14
- a1_C0_COMPUTE_DERIVATIVES_OF_Kv1_4_CHANNEL_STATES = (C0Kv14_to_C1Kv14 + C0Kv14_to_CI0Kv14) * C0Kv14
- a2_C0_COMPUTE_DERIVATIVES_OF_Kv1_4_CHANNEL_STATES = C1Kv14_to_C0Kv14 * C1Kv14 + CI0Kv14_to_C0Kv14 * CI0Kv14
- a1_C1_COMPUTE_DERIVATIVES_OF_Kv1_4_CHANNEL_STATES = (C1Kv14_to_C2Kv14 + C1Kv14_to_C0Kv14 + C1Kv14_to_CI1Kv14) * C1Kv14
- a2_C1_COMPUTE_DERIVATIVES_OF_Kv1_4_CHANNEL_STATES = C2Kv14_to_C1Kv14 * C2Kv14 + CI1Kv14_to_C1Kv14 * CI1Kv14 + C0Kv14_to_C1Kv14 * C0Kv14
- a1_C2_COMPUTE_DERIVATIVES_OF_Kv1_4_CHANNEL_STATES = (C2Kv14_to_C3Kv14 + C2Kv14_to_C1Kv14 + C2Kv14_to_CI2Kv14) * C2Kv14
- a2_C2_COMPUTE_DERIVATIVES_OF_Kv1_4_CHANNEL_STATES = C3Kv14_to_C2Kv14 * C3Kv14 + CI2Kv14_to_C2Kv14 * CI2Kv14 + C1Kv14_to_C2Kv14 * C1Kv14
- a1_C3_COMPUTE_DERIVATIVES_OF_Kv1_4_CHANNEL_STATES = (C3Kv14_to_OKv14 + C3Kv14_to_C2Kv14 + C3Kv14_to_CI3Kv14) * C3Kv14
- a2_C3_COMPUTE_DERIVATIVES_OF_Kv1_4_CHANNEL_STATES = OKv14_to_C3Kv14 * OKv14 + CI3Kv14_to_C3Kv14 * CI3Kv14 + C2Kv14_to_C3Kv14 * C2Kv14
- a1_O_COMPUTE_DERIVATIVES_OF_Kv1_4_CHANNEL_STATES = (OKv14_to_C3Kv14 + OKv14_to_OIKv14) * OKv14
- a2_O_COMPUTE_DERIVATIVES_OF_Kv1_4_CHANNEL_STATES = C3Kv14_to_OKv14 * C3Kv14 + OIKv14_to_OKv14 * OIKv14
- a1_CI0 = (CI0Kv14_to_C0Kv14 + CI0Kv14_to_CI1Kv14) * CI0Kv14
- a2_CI0 = C0Kv14_to_CI0Kv14 * C0Kv14 + CI1Kv14_to_CI0Kv14 * CI1Kv14
- a1_CI1 = (CI1Kv14_to_CI2Kv14 + CI1Kv14_to_C1Kv14 + CI1Kv14_to_CI0Kv14) * CI1Kv14
- a2_CI1 = CI2Kv14_to_CI1Kv14 * CI2Kv14 + C1Kv14_to_CI1Kv14 * C1Kv14 + CI0Kv14_to_CI1Kv14 * CI0Kv14
- a1_CI2 = (CI2Kv14_to_CI3Kv14 + CI2Kv14_to_C2Kv14 + CI2Kv14_to_CI1Kv14) * CI2Kv14
- a2_CI2 = CI3Kv14_to_CI2Kv14 * CI3Kv14 + C2Kv14_to_CI2Kv14 * C2Kv14 + CI1Kv14_to_CI2Kv14 * CI1Kv14
- a1_CI3 = (CI3Kv14_to_OIKv14 + CI3Kv14_to_C3Kv14 + CI3Kv14_to_CI2Kv14) * CI3Kv14
- a2_CI3 = OIKv14_to_CI3Kv14 * OIKv14 + C3Kv14_to_CI3Kv14 * C3Kv14 + CI2Kv14_to_CI3Kv14 * CI2Kv14
- a1_OI = (OIKv14_to_OKv14 + OIKv14_to_CI3Kv14) * OIKv14
- a2_OI = OKv14_to_OIKv14 * OKv14 + CI3Kv14_to_OIKv14 * CI3Kv14
- ENa = RT_over_F * ln(Nao / Nai)
- EK = RT_over_F * ln(Ko / Ki)
- a1_COMPUTE_REVERSAL_POTENTIALS = Ko + 0.01833 * Nao
- a2_COMPUTE_REVERSAL_POTENTIALS = Ki + 0.01833 * Nai
- EKs = RT_over_F * ln(a1_COMPUTE_REVERSAL_POTENTIALS / a2_COMPUTE_REVERSAL_POTENTIALS)
- ECa = 0.5 * RT_over_F * ln(Cao / Cai)
- PKv14 = (1 - Kv43Frac) * KvScale * 4.2986
- GKv43 = Kv43Frac * KvScale * 0.1
- INa = GNa * (na6 + na7) * (V - ENa)
- fKo = sqrt(Ko / 4)
- IKr = GKr * fKo * OHerg * (V - EK)
- IKs = GKs * (O1ks + O2ks) * (V - EK)
- IKv43 = GKv43 * OKv43 * (V - EK)
- VF_over_RT_COMPUTE_INa_IKr_IKs_Ito1_IK1_INab_IKp = V / RT_over_F
- VFsq_over_RT_COMPUTE_INa_IKr_IKs_Ito1_IK1_INab_IKp = 1000 * Faraday * VF_over_RT_COMPUTE_INa_IKr_IKs_Ito1_IK1_INab_IKp
- a1_K_COMPUTE_INa_IKr_IKs_Ito1_IK1_INab_IKp = Ki * exp(VF_over_RT_COMPUTE_INa_IKr_IKs_Ito1_IK1_INab_IKp) - Ko
- a2_COMPUTE_INa_IKr_IKs_Ito1_IK1_INab_IKp = exp(VF_over_RT_COMPUTE_INa_IKr_IKs_Ito1_IK1_INab_IKp) - 1
- IKv14_K = PKv14 * OKv14 * VFsq_over_RT_COMPUTE_INa_IKr_IKs_Ito1_IK1_INab_IKp * a1_K_COMPUTE_INa_IKr_IKs_Ito1_IK1_INab_IKp / a2_COMPUTE_INa_IKr_IKs_Ito1_IK1_INab_IKp
- a1_Na_COMPUTE_INa_IKr_IKs_Ito1_IK1_INab_IKp = Nai * exp(VF_over_RT_COMPUTE_INa_IKr_IKs_Ito1_IK1_INab_IKp) - Nao
- IKv14_Na = 0.02 * PKv14 * OKv14 * VFsq_over_RT_COMPUTE_INa_IKr_IKs_Ito1_IK1_INab_IKp * a1_Na_COMPUTE_INa_IKr_IKs_Ito1_IK1_INab_IKp / a2_COMPUTE_INa_IKr_IKs_Ito1_IK1_INab_IKp
- IKv14 = IKv14_K + IKv14_Na
- Ito1 = IKv43 + IKv14
- K1_inf = 1 / (0.94 + exp(1.26 / RT_over_F * (V - EK)))
- IK1 = GK1 * sqrt(Ko / 1) * K1_inf * (V - EK)
- INab = GNab * (V - ENa)
- ICab = GCab * (V - ECa)
- IpCa = IpCamax * Cai / (KmpCa + Cai)
- VF_over_RT_COMPUTE_INaK_INaCa_ICab_IpCa = V / RT_over_F
- sigma = (exp(Nao / 67.3) - 1) / 7
- a1_Na_COMPUTE_INaK_INaCa_ICab_IpCa = 1 + 0.1245 * exp((-0.1) * VF_over_RT_COMPUTE_INaK_INaCa_ICab_IpCa)
- a2_Na = 0.0365 * sigma * exp((-1.33) * VF_over_RT_COMPUTE_INaK_INaCa_ICab_IpCa)
- fNaK = 1 / (a1_Na_COMPUTE_INaK_INaCa_ICab_IpCa + a2_Na)
- a1_K_COMPUTE_INaK_INaCa_ICab_IpCa = Ko / (Ko + KmKo)
- a2_K_COMPUTE_INaK_INaCa_ICab_IpCa = 1 + (KmNai / Nai)^1.5
- INaK = INaKmax * fNaK * a1_K_COMPUTE_INaK_INaCa_ICab_IpCa / a2_K_COMPUTE_INaK_INaCa_ICab_IpCa
- a1_ncx = exp(eta * VF_over_RT_COMPUTE_INaK_INaCa_ICab_IpCa) * Nai^3 * Cao
- a2_ncx = exp((eta - 1) * VF_over_RT_COMPUTE_INaK_INaCa_ICab_IpCa) * Nao^3 * Cai
- a3_ncx = 1 + ksat * exp((eta - 1) * VF_over_RT_COMPUTE_INaK_INaCa_ICab_IpCa)
- a4_ncx = KmCa + Cao
- a5_ncx = (KmNa^3 + Nao^3) / 5000
- INaCa = kNaCa * (a1_ncx - a2_ncx) / (a4_ncx * a3_ncx * a5_ncx)
- PK = Pscale * 4.574
- PCa = {Pscale * 2.469 if iso = 0; otherwise 1.5 * Pscale * 2.469}
- VF_over_RT_COMPUTE_ICa_ICaK = V / RT_over_F
- VFsq_over_RT_COMPUTE_ICa_ICaK = 1000 * Faraday * VF_over_RT_COMPUTE_ICa_ICaK
- a1_Ca = 1 * exp(2 * VF_over_RT_COMPUTE_ICa_ICaK) - Cao * 0.341
- a2_Ca = exp(2 * VF_over_RT_COMPUTE_ICa_ICaK) - 1
- ICamax = PCa * 4 * VFsq_over_RT_COMPUTE_ICa_ICaK * a1_Ca / a2_Ca
- ICa = ICamax * yCa * Open
- Icabar = {0 if ICamax >= 0; otherwise ICamax}
- PKprime = PK / (1 + Icabar / ICahalf)
- a1_K_COMPUTE_ICa_ICaK = Ki * exp(VF_over_RT_COMPUTE_ICa_ICaK) - Ko
- a2_K_COMPUTE_ICa_ICaK = exp(VF_over_RT_COMPUTE_ICa_ICaK) - 1
- ICaK = PKprime * Open * yCa * VFsq_over_RT_COMPUTE_ICa_ICaK * a1_K_COMPUTE_ICa_ICaK / a2_K_COMPUTE_ICa_ICaK
- FoverRT = 1 / RT_over_F
- KToverH = 1.381 * TNa / 6.626
- RTNa = Rgas * TNa
- RTNaF = Rgas * TNa / Faraday
- Temp_Scale = 1.38862
- alpha1 = Temp_Scale * KToverH * exp((-114007) / RTNa + 224.114 / Rgas + 0.286374 * V / RTNaF)
- beta1 = Temp_Scale * KToverH * exp((-272470) / RTNa + 708.146 / Rgas + (-2.28528) * V / RTNaF)
- gamma1 = Temp_Scale * KToverH * exp((-196337) / RTNa + 529.952 / Rgas + 2.78085 * V / RTNaF)
- Delta1 = Temp_Scale * KToverH * exp((-133690) / RTNa + 229.205 / Rgas + (-1.55804) * V / RTNaF)
- On = Temp_Scale * KToverH * exp((-62123.1) / RTNa + 39.295 / Rgas + 0.288816 * V / RTNaF)
- Of = Temp_Scale * KToverH * exp((-97657.8) / RTNa + 1.51 / Rgas + 0.0684862 * V / RTNaF)
- GammaGamma = Temp_Scale * KToverH * exp(116431 / RTNa + (-578.317) / Rgas + 0.764126 * V / RTNaF)
- DeltaDelta = Temp_Scale * KToverH * exp((-55700.7) / RTNa + (-130.639) / Rgas + (-3.64982) * V / RTNaF)
- epsilon = Temp_Scale * KToverH * exp((-85800.4) / RTNa + 70.078 / Rgas)
- omega_na = Temp_Scale * KToverH * exp((-121955) / RTNa + 225.175 / Rgas)
- rho = Temp_Scale * KToverH * exp((-147814) / RTNa + 338.915 / Rgas + 2.136 * V / RTNaF)
- mu = Temp_Scale * KToverH * exp((-121322) / RTNa + 193.265 / Rgas + (-1.7429) * V / RTNaF)
- Cn = Temp_Scale * KToverH * exp((-287913) / RTNa + 786.217 / Rgas)
- Cf = Temp_Scale * KToverH * exp((-59565.2) / RTNa + 0.00711 / Rgas)
- parameter_a = 1.40043
- k12 = 4 * alpha1
- k23 = 3 * alpha1
- k34 = 2 * alpha1
- k45 = alpha1
- k56 = gamma1
- k67 = epsilon
- k89 = k12 * parameter_a
- k910 = k23 * parameter_a
- k1011 = k34 * parameter_a
- k1112 = k45 * parameter_a
- k1213 = GammaGamma
- k57 = rho
- k21 = beta1
- k32 = 2 * beta1
- k43 = 3 * beta1
- k54 = 4 * beta1
- k65 = Delta1
- k76 = omega_na
- k98 = k21 / parameter_a
- k109 = k32 / parameter_a
- k1110 = k43 / parameter_a
- k1211 = k54 / parameter_a
- k1312 = DeltaDelta
- k75 = mu
- k81 = Cf
- k92 = k81 / parameter_a
- k103 = k92 / parameter_a
- k114 = k103 / parameter_a
- k125 = k114 / parameter_a
- k136 = Of
- k18 = Cn
- k29 = k18 * parameter_a
- k310 = k29 * parameter_a
- k411 = k310 * parameter_a
- k512 = k411 * parameter_a
- k613 = On
- C2H_to_C3H = T_Const_HERG * 0.0260836
- C3H_to_C2H = T_Const_HERG * 0.14833
- C1H_to_C2H = T_Const_HERG * A0_HERG * exp(B0_HERG * V)
- C2H_to_C1H = T_Const_HERG * A1_HERG * exp(B1_HERG * V)
- C3H_to_OH = T_Const_HERG * A2_HERG * exp(B2_HERG * V)
- OH_to_C3H = T_Const_HERG * A3_HERG * exp(B3_HERG * V)
- OH_to_IH = T_Const_HERG * A4_HERG * exp(B4_HERG * V)
- IH_to_OH = T_Const_HERG * A5_HERG * exp(B5_HERG * V)
- C3H_to_IH = T_Const_HERG * A6_HERG * exp(B6_HERG * V)
- IH_to_C3H = OH_to_C3H * IH_to_OH * C3H_to_IH / (C3H_to_OH * OH_to_IH)
- a1_C2_IKr = C1H_to_C2H * C1Herg + C3H_to_C2H * C3Herg
- a2_C2_IKr = (C2H_to_C1H + C2H_to_C3H) * C2Herg
- a1_C3_IKr = C2H_to_C3H * C2Herg + OH_to_C3H * OHerg + IH_to_C3H * IHerg
- a2_C3_IKr = (C3H_to_IH + C3H_to_OH + C3H_to_C2H) * C3Herg
- a1_O_IKr = C3H_to_OH * C3Herg + IH_to_OH * IHerg
- a2_O_IKr = (OH_to_C3H + OH_to_IH) * OHerg
- a1_I = C3H_to_IH * C3Herg + OH_to_IH * OHerg
- a2_I = (IH_to_C3H + IH_to_OH) * IHerg
- C0ks_C1ks = 0.00795601
- C1ks_O1ks = 0.0396672
- O1ks_O2ks = 0.00767254 * exp(0.0866295 * V)
- O1ks_C1ks = 0.00700807 * exp((-0.149998) * V)
- O2ks_O1ks = 0.00379738 * exp((-0.0142567) * V)
- C1ks_C0ks = 0.216256 * exp((-1.88912e-05) * V)
- i_tot = INa + ICa + ICaK + IKr + IKs + IK1 + INaCa + INaK + Ito1 + IpCa + ICab + INab + i_Stim

Parameters
iso = 0; CSQN2 = 0; RyR2 = 0; Faraday = 96.5; Temp = 310; Rgas = 8.315; Acap = 0.0001534; Vmyo = 2.584e-05; VJSR = 1.6e-07; VNSR = 2.1e-06; VSS = 1.2e-09; Nai = 9.85573
Ki = 125.427; Cai = 0.000363969; CaSS = 0.000506604; CaJSR = 0.421937; CaNSR = 0.423552; V = -86.7262; Ko = 4; Nao = 138; Cao = 2; stim_period = 500; stim_duration = 3; stim_amplitude = -15
stim_offset = 100; Kfb = 0.000168; Nfb = 1.2; Krb = 3.29; Nrb = 1; KSR = 1.2; vmaxf = 7.48e-05; vmaxr = 0.000318; v1 = 1.8; tautr = 0.5747; tauxfer = 26.7; LTRPNtot = 0.07
HTRPNtot = 0.14; khtrpn_plus = 20; khtrpn_minus = 6.6e-05; kltrpn_plus = 40; kltrpn_minus = 0.04; CMDNtot = 0.05; EGTAtot = 0; KmCMDN = 0.00238; KmCSQN = 0.8; KmEGTA = 0.00015; LTRPNCa = 0.280466; HTRPNCa = 0.993478
kaplus = 0.01215; kaminus = 0.576; kbplus = 0.00405; kbminus = 1.93; kcplus = 0.1; kcminus = 0.0008; ncoop = 4; mcoop = 3; kryr = 1; HmaxC1O1 = 0.5; HmaxC2O1 = 0.5; Hmin = 5
H50C1O1 = 1; H50O1C2 = 1; HN = 2.5; C1_RyR = 0.132071; O2_RyR = 3.11351e-07; C2_RyR = 0.866792; O1_RyR = 0.00113685; fL = 0.3; gL = 4; bL = 2; aL = 2; C0 = 0.465679
C1 = 0.00834458; C2 = 5.60736e-05; C3 = 1.67471e-07; C4 = 1.87572e-10; CCa0 = 0.489847; CCa1 = 0.035111; CCa2 = 0.000943746; CCa3 = 1.12741e-05; CCa4 = 5.05057e-08; Open = 1.40806e-11; yCa = 0.995434; C0Kv43 = 0.908189
C1Kv43 = 0.0343386; C2Kv43 = 0.000487654; C3Kv43 = 3.11551e-06; OKv43 = 7.42912e-09; CI0Kv43 = 0.0349937; CI1Kv43 = 0.0171163; CI2Kv43 = 0.00428472; CI3Kv43 = 0.000564724; OIKv43 = 2.19603e-05; alphaa0Kv43 = 0.543708; aaKv43 = 0.028983; betaa0Kv43 = 0.080185
baKv43 = 0.0468437; alphai0Kv43 = 0.0498424; aiKv43 = 0.000373016; betai0Kv43 = 0.000819482; biKv43 = 5.374e-08; f1Kv43 = 1.8936; f2Kv43 = 14.2246; f3Kv43 = 158.574; f4Kv43 = 142.937; b1Kv43 = 6.77348; b2Kv43 = 15.6213; b3Kv43 = 28.7533
b4Kv43 = 524.576; f1Kv14 = 0.524651; f2Kv14 = 17.5189; f3Kv14 = 938.588; f4Kv14 = 54749.2; b1Kv14 = 1.00948; b2Kv14 = 1.17101; b3Kv14 = 0.639028; b4Kv14 = 2.12035; alphaa0Kv14 = 1.84002; aaKv14 = 0.00768548; betaa0Kv14 = 0.0108175
baKv14 = 0.0779338; alphai0Kv14 = 0.00305768; betai0Kv14 = 2.44936e-06; C0Kv14 = 0.149374; C1Kv14 = 0.0606795; C2Kv14 = 0.00930314; C3Kv14 = 0.000676404; OKv14 = 3.85187e-05; CI0Kv14 = 0.0442723; CI1Kv14 = 0.00952433; CI2Kv14 = 0.0567397; CI3Kv14 = 0.113123
OIKv14 = 0.556269; GKr = 0.0186; GKs = 0.0035; GK1 = 0.125305; GNa = 56.32; GNab = 0.001; KvScale = 0.872; Kv43Frac = 0.889; kNaCa = 0.44; KmNa = 87.5; KmCa = 1.38; ksat = 0.2
eta = 0.35; INaKmax = 2.387; KmNai = 20; KmKo = 1.5; IpCamax = 0.05; KmpCa = 0.0005; GCab = 7.684e-05; ICahalf = -0.265; Pscale = 7; na1 = 0.111285; na2 = 0.048102; na3 = 0.00779693
na4 = 0.0005617; na5 = 1.51746e-05; na6 = 1.02119e-07; na7 = 1.93499e-08; na8 = 0.368583; na9 = 0.312463; na10 = 0.0993399; na11 = 0.0140432; na12 = 0.000750074; na13 = 0.0370605; TNa = 294.16; T_Const_HERG = 5.32
A0_HERG = 0.0171476; B0_HERG = 0.0330461; A1_HERG = 0.0396933; B1_HERG = -0.0430605; A2_HERG = 0.0205745; B2_HERG = 0.0261741; A3_HERG = 0.00134367; B3_HERG = -0.0269139; A4_HERG = 0.106663; B4_HERG = 0.00568909; A5_HERG = 0.00646394; B5_HERG = -0.0453664
A6_HERG = 8.03937e-05; B6_HERG = 6.98089e-07; C1Herg = 0.994948; C2Herg = 0.000595654; C3Herg = 0.000228183; OHerg = 0.00120285; IHerg = 0.00024379; C0ks = 0.938065; C1ks = 0.0360526; O1ks = 5.6546e-07; O2ks = 0.0258819